Organism: Homo sapiens
Source: PhosphoSitePlus regulatory sites

Modified sites with a known effect (1):
- K633 ubiquitylation: VQPLHPDkAQIPIVG | function: receptor internalization, induced; protein degradation | process: endocytosis, induced | PMID 19473961

Protein: SLC6A9 (solute carrier family 6 member 9)
Protein type: Membrane protein, integral; Membrane protein, multi-pass; Transporter, SLC family
UniProt: P48067-3
